Data on one enzyme class from the literature (BRENDA)
Reaction: S-adenosyl-L-methionine + N-demethylindolmycin = S-adenosyl-L-homocysteine + indolmycin

Du, Y.; Alkhalaf, L.; Ryan, K. In vitro reconstitution of indolmycin biosynthesis reveals the molecular basis of oxazolinone assembly (2015), Proc. Natl. Acad. Sci. USA, 112, 2717-2722.
Organisms: Streptomyces griseus subsp. griseus
Natural substrates and products: S-adenosyl-L-methionine + N-demethylindolmycin -> S-adenosyl-L-homocysteine + indolmycin
Cofactors: S-adenosyl-L-methionine
Function: physiological function (methyltransferase Ind7 is responsible for the last N-methyltransfer reaction to generate indolmycin)

Enzyme: EC 2.1.1.328: N-demethylindolmycin N-methyltransferase.
Class: Transferases > Transferring one-carbon groups > Methyltransferases
Synonyms: ind7
MetaCyc pathways: indolmycin biosynthesis
Du 2015, Protein: ind7 (A0A0D4BSP3)
Du 2015, Names used: ind7